Olfr338 (MGI:MGI:3030172)
Organism: Mus musculus
Type: Gene Ontology causal activity model

Annotated activities:
- Or1j10 acts causally upstream of or within G protein-coupled receptor signaling pathway [sequence alignment: PMID 14611657]
- Or1j10 acts causally upstream of or within sensory perception of smell [sequence alignment: PMID 14611657]
- Or1j10 has olfactory receptor activity [sequence alignment: PMID 14611657]
Other statements:
- Or1j10 (located in membrane) [sequence alignment: PMID 14611657]